Reaction: melatonin + O2 = N-gamma-Acetyl-N-2-Formyl-5-Methoxykynurenamine
Mass and charge balanced.
Compounds:
- melatonin (MNXM726720; chebi:16796), C13H16N2O2, charge 0, SMILES COC1=CC2=C(C=C1)NC=C2CCNC(C)=O
- O2 (MNXM735438; chebi:15379), O2, charge 0, SMILES O=O
- N-gamma-Acetyl-N-2-Formyl-5-Methoxykynurenamine (MNXM730865; chebi:194285), C13H16N2O4, charge 0, SMILES COC1=CC(C(=O)CCNC(C)=O)=C(NC=O)C=C1

The same reaction in each source database:
- BiGG: Formyl-N-acetyl-5-methoxykynurenamine = O2 O2 + Melatn c
- KEGG: Melatonin + Oxygen <=> Formyl-N-acetyl-5-methoxykynurenamine
- ModelSEED: O2 + Melatonin = Formyl-N-acetyl-5-methoxykynurenamine
- VMH: O2 + melatonin => Formyl-N-acetyl-5-methoxykynurenamine

Names: Melatonin:oxygen 2,3-dioxygenase (indole-decyclizing); melatonin:oxygen 2,3-dioxygenase (indole-decyclizing); R03628; indoleamine 2,3-dioxygenase
EC numbers: 1.13.11.52 (indoleamine 2,3-dioxygenase)
Source identifiers: BiGG MELATN23DOX, KEGG R03628, ModelSEED rxn02592, VMH MELATN23DOX
MetaNetX MNXR145570
